MNXR132244: phosphatidate cytidylyltransferase

Reaction: 1,2-Diacyl-sn-glycerol 3-phosphate (MNXM1107827) + dCTP (MNXM360) = diphosphate (MNXM11) + dCDPdiacylglycerol (MNXM167608)
Not balanced or not checked.
EC numbers: 2.7.7.41 (phosphatidate cytidylyltransferase)

The same reaction in each source database:
- SABIO-RK 13693: dCTP + 1,2-Diacyl-sn-glycerol 3-phosphate = Diphosphate + dCDPdiacylglycerol
